A KEGG ortholog group

[Reactions catalysed]
  1-Phosphatidyl-1D-myo-inositol 3,5-bisphosphate + H2O <=> 1-Phosphatidyl-1D-myo-inositol 5-phosphate + Orthophosphate (R10928)

[Pathways]
  Inositol phosphate metabolism (map00562)
  Metabolic pathways (map01100)
  Phosphatidylinositol signaling system (map04070)

[Diseases]
  Charcot-Marie-Tooth disease (H00264)

[Functional classification]
  KEGG Orthology (KO) > Brite Hierarchies > Protein families: metabolism > Protein phosphatases and associated proteins
  Enzymes > 3. Hydrolases > 3.1  Acting on ester bonds > 3.1.3  Phosphoric-monoester hydrolases > 3.1.3.64  phosphatidylinositol-3-phosphatase
  Enzymes > 3. Hydrolases > 3.1  Acting on ester bonds > 3.1.3  Phosphoric-monoester hydrolases > 3.1.3.95  phosphatidylinositol-3,5-bisphosphate 3-phosphatase
  Protein phosphatases and associated proteins > Protein tyrosine phosphatases (PTPs) > Class I PTPs (Dual specificity phosphatases) > Myotubularins

This ortholog is myotubularin-related protein 1/2.
KEGG ortholog K18081
Symbol: MTMR1_2
EC: 3.1.3.64, 3.1.3.95

[Genes in model organisms]
  Homo sapiens (human): MTMR1, MTMR2
  Mus musculus (house mouse): Mtmr1, Mtmr2
  Drosophila melanogaster (fruit fly): mtm
  Caenorhabditis elegans (nematode): mtm-1
  Arabidopsis thaliana (thale cress): MTM1, MTM2
  Rattus norvegicus (rat): Mtmr2, Mtmr1
  Danio rerio (zebrafish): mtmr2, mtmr1b, mtmr1a
  Oryza sativa japonica (Japanese rice): 4346290

[Cross-references]
  GO: 0004438 0052629

[References]
  Nandurkar HH et al. Identification of myotubularin as the lipid phosphatase catalytic subunit associated with the 3-phosphatase adapter protein, 3-PAP. Proc Natl Acad Sci U S A 100:8660-5 (2003) doi:10.1073/pnas.1033097100
